Pathway: ethylene biosynthesis via S-adenosyl-L-methionine
Organism: Glycine max (Soybean) (Glycine hispida)

Class: Alkene biosynthesis

Sub-pathway: ethylene from S-adenosyl-L-methionine
Step 1 of 2: 1-aminocyclopropane-1-carboxylate synthase, gene ACS1, UniProt P31531, EC 4.4.1.14
  S-adenosyl-L-methionine = 1-aminocyclopropane-1-carboxylate + S-methyl-5'-thioadenosine + H(+) [RHEA:21744]
  Cofactors: pyridoxal 5'-phosphate
